A compound

## Properties
- Formula: C12H22O10
- Exact mass: 326.1213
- Mol weight: 326.30

## Reactions
- this compound + Orthophosphate <=> L-Rhamnose + alpha-D-Galactose 1-phosphate (R09632, EC 2.4.1.247)

This compound is beta-D-Galactosyl-(1->4)-L-rhamnose.
KEGG compound C19758

## Cross-references
- PubChem: 135626225
